5-hydroxy-(6E,8Z,11Z,14Z,17Z)-eicosapentaenoate + reduced [NADPH--hemoprotein reductase] + O2 = 5,20-dihydroxy-(6E,8Z,11Z,14Z,17Z)-eicosapentaenoate + oxidized [NADPH--hemoprotein reductase] + H2O + H(+)
Rhea reaction RHEA:49380

Left side:
- 5-hydroxy-(6E,8Z,11Z,14Z,17Z)-eicosapentaenoate [5-HEPE(1−)]: CHEBI:90737; formula C20H29O3, charge -1; SMILES CC/C=C\C/C=C\C/C=C\C/C=C\C=C\C(O)CCCC(=O)[O-]
- reduced [NADPH--hemoprotein reductase]: GENERIC:11964; reactive part FMNH2 (CHEBI:57618)
- O2 [dioxygen]: CHEBI:15379; formula O2, charge 0; SMILES O=O
Right side:
- 5,20-dihydroxy-(6E,8Z,11Z,14Z,17Z)-eicosapentaenoate [5,20-diHEPE(1−)]: CHEBI:91301; formula C20H29O4, charge -1; SMILES O=C([O-])CCCC(O)/C=C/C=C\C/C=C\C/C=C\C/C=C\CCO
- oxidized [NADPH--hemoprotein reductase]: GENERIC:11965; reactive part FMN (CHEBI:58210)
- H2O [water]: CHEBI:15377; formula H2O, charge 0; SMILES O
- H(+) [hydron]: CHEBI:15378; formula H, charge 1; SMILES [H+]
Reaction SMILES (left to right): CC/C=C\C/C=C\C/C=C\C/C=C\C=C\C(O)CCCC(=O)[O-].CC1=C(C)C=C2C(=C1)NC1=C(NC(=O)NC1=O)N2C[C@H](O)[C@H](O)[C@H](O)COP(=O)([O-])[O-].O=O>>O=C([O-])CCCC(O)/C=C/C=C\C/C=C\C/C=C\C/C=C\CCO.CC1=C(C)C=C2C(=C1)/N=C1/C(=O)[N-]C(=O)N=C1N2C[C@H](O)[C@H](O)[C@H](O)COP(=O)([O-])[O-].[H]O[H].[H+]
Status: approved, chemically balanced.

Enzymes curated in Swiss-Prot (1 proteins, 1 organisms):
- Homo sapiens (Human): CYP4F3, Cytochrome P450 4F3 (Q08477; physiological direction left-to-right; experimental; PMID:9675028)

Literature: PMID:9675028
